DEL1 regulon
Arabidopsis thaliana, ATRM (Arabidopsis Transcriptional Regulatory Map)

Regulator gene: AT3G48160, DP-E2F-like 1

Repressed targets (1):
- CCS52A2 (AT4G11920), cell cycle switch protein 52 A2: PMID 18787127, 19458112
